Pathway: glycine biosynthesis
Organism: Sulfolobus acidocaldarius (strain ATCC 33909 / DSM 639 / JCM 8929 / NBRC 15157 / NCIMB 11770)

Class: Amino-acid biosynthesis

Sub-pathway: glycine from L-serine
Step 1 of 1: Serine hydroxymethyltransferase, gene glyA (Saci_1358), UniProt Q4J937, EC 2.1.2.-
  Cofactors: pyridoxal 5'-phosphate
  Location: Cytoplasm
  Function: Catalyzes the reversible interconversion of serine and glycine with a modified folate serving as the one-carbon carrier. Also exhibits a pteridine-independent aldolase activity toward beta-hydroxyamino acids, producing glycine and aldehydes, via a retro-aldol mechanism.
  Evidence for the pathway: by sequence model
